Organisms with evidence: Arabidopsis thaliana, Homo sapiens, Rattus norvegicus, Botryococcus braunii BOT88-2
Source: MetaCyc

Reaction steps:
1. a long-chain fatty acid + coenzyme A + ATP => a long-chain fatty acyl-CoA + diphosphate + AMP (EC 6.2.1.3)
   enzyme: long-chain-fatty-acid-CoA ligase [Arabidopsis thaliana], encoded by LACS5 (At4g11030), LACS3 (At1g64400), LACS1 (At2g47240), LACS4 (At4g23850), LACS8 (At2g04350)
   enzyme: long-chain-fatty-acid-CoA ligase [Arabidopsis thaliana], encoded by LACS9 (At1g77590); located in plastid envelope
   enzyme: long-chain acyl-CoA synthetase [Arabidopsis thaliana], encoded by LACS7 (At5g27600), LACS6 (At3g05970); located in peroxisome
   enzyme: Very long-chain acyl-CoA synthetase [Homo sapiens], encoded by SLC27A2 (O14975); located in peroxisomal membrane, endoplasmic reticulum, peroxisomal lumen
   enzyme: long-chain acyl-CoA synthetase [Rattus norvegicus], encoded by Acs1 (P18163); cofactors: Mg2+; inhibited by triacsin C (competitive), 5,8,11,14-icosatetraynoate; located in endoplasmic reticulum membrane, mitochondrion
   enzyme: long-chain-fatty-acid—CoA ligase [Homo sapiens], encoded by ACSL1 (P33121)
   enzyme: long-chain-fatty-acid—CoA ligase, gene not recorded
   enzyme: long-chain-fatty-acid-CoA ligase [Botryococcus braunii], encoded by FX056196

Genes (12): LACS5, LACS9, LACS3, LACS7, LACS1, LACS4, SLC27A2, LACS6, Acs1, LACS8, ACSL1, FX056196

Pathway name: long-chain fatty acid activation

Identifier: PWY-5143
Synonyms: long-chain acyl-CoA synthetase pathway
Pathway class: Metabolite Activation; Fatty Acid and Lipid Biosynthesis
Expected taxonomic range: Archaea; Bacteria; Eukaryota
